MNXR113284: (2E,6E)-farnesyl-diphosphate diphosphate-lyase (7-epi-alpha-selinene-forming)

Reaction: diphosphate + (-)-7-epi-alpha-selinene = (2E,6E)-farnesyl diphosphate
Mass and charge balanced.
EC numbers: 4.2.3.86 (7-epi-alpha-selinene synthase)

The same reaction in each source database:
- KEGG R09886 ((2E,6E)-farnesyl-diphosphate diphosphate-lyase (7-epi-alpha-selinene-forming)): trans,trans-Farnesyl diphosphate <=> 7-epi-alpha-Selinene + Diphosphate
- MetaCyc RXN-8609: (2E,6E)-farnesyl diphosphate => 7-epi-alpha-selinene + diphosphate
- Rhea 30383: (2E,6E)-farnesyl diphosphate = (-)-7-epi-alpha-selinene + diphosphate
- ModelSEED rxn16724 ((2E,6E)-farnesyl-diphosphate diphosphate-lyase (7-epi-alpha-selinene-forming); 7-epi-alpha-selinene synthase; R09886): Farnesyldiphosphate = PPi + H+ + 7-epi-alpha-Selinene
